Organism: Mus musculus

Ligands in cell-cell communication lists:
- DA (made or released through Th+Ddc+Slc18a1+Slc18a2): listed by NeuronChatDB; Neurotransmitter
- Dopamine: listed by MEBOCOST; metabolite transporter; PMID 30967134, 12707943, 27217152, 28924877, 17466074

Receptor: Slc6a3
Protein name: Sodium-dependent dopamine transporter